Compound: 2-Amino-5-nitrophenol
KEGG compound C19322

Properties:
Formula: C6H6N2O3
Exact mass: 154.0378
Mol weight: 154.12

Cross-references:
CAS: 121-88-0
PubChem: 124489994
ChEBI: 82384
